# bilirubin-glucuronoside:bilirubin-glucuronoside D-glucuronosyltransferase
KEGG reaction R00062

[Equation]
2 Bilirubin-glucuronoside <=> Bilirubin + Bilirubin beta-diglucuronide

[Compounds]
* Bilirubin (C00486, C33H36N4O6)
* Bilirubin-glucuronoside (C03374, C39H44N4O12)
* Bilirubin beta-diglucuronide (C05787, C45H52N4O18)

[Substrate-product pairs]
* Bilirubin / Bilirubin-glucuronoside (RC00523)
* Bilirubin-glucuronoside / Bilirubin beta-diglucuronide (RC00523)

[Cross-references]
* RHEA: 16888
